Reaction: (2S)-2,3-dihydroxypropane-1-sulfonate hydro-lyase
KEGG reaction R12762

Equation
(2S)-2,3-Dihydroxypropane-1-sulfonate <=> 3-Oxopropane-1-sulfonate + H2O

Compounds
* H2O (C00001, H2O)
* (2S)-2,3-Dihydroxypropane-1-sulfonate (C22383, C3H8O5S)
* 3-Oxopropane-1-sulfonate (C22384, C3H6O4S)

Substrate-product pairs
* (2S)-2,3-Dihydroxypropane-1-sulfonate / 3-Oxopropane-1-sulfonate (RC00429)

Pathways
* Sulfoquinovose metabolism (map00566)

Enzymes
* (2S)-3-sulfopropanediol dehydratase (EC 4.2.1.177)

Orthologs
* (2S)-3-sulfopropanediol dehydratase (hpfG, K25255)
* (2S)-3-sulfopropanediol dehydratase activating enzyme (hpfH, K25263)

Cross-references
* RHEA: 68603
